Reaction: beta-D-fructose 1,6-bisphosphate [side 1] = beta-D-fructose 1,6-bisphosphate [side 2]
Mass and charge balanced. Transport between compartments.
Compounds:
- beta-D-fructose 1,6-bisphosphate (MNXM1364229; chebi:32966), C6H10O12P2, charge -4, SMILES O=P([O-])([O-])OC[C@H]1O[C@](O)(COP(=O)([O-])[O-])[C@@H](O)[C@@H]1O

The same reaction in each source database:
- BiGG: D-Fructose 1,6-bisphosphate [model boundary] = D-Fructose 1,6-bisphosphate [extracellular]
- BiGG: D-Fructose 1,6-bisphosphate [extracellular] = D-Fructose 1,6-bisphosphate [cytosol]
- BiGG: Beta-D-Fructose 1,6-bisphosphate [f] = Beta-D-Fructose 1,6-bisphosphate [cytosol]
- ModelSEED: beta-D-Fructose 1,6-bisphosphate [inside] = beta-D-Fructose 1,6-bisphosphate [outside]
- VMH: D-Fructose 1,6-bisphosphate [cytosol] => D-Fructose 1,6-bisphosphate [extracellular]

Names: Exchange of D-Fructose 1,6-Bisphosphate; Transport to Extracellular Space; Fdp transport, flagellar; R_Intracellular_beta_D_Fructose_1_6_bisphosphate_transport_between_cytosol_and_plastid; R_Intracellular_beta_D_Fructose_1_6_bisphosphate_transport; R_cpTrasport_C05378

Source identifiers: BiGG EX_fdp_e, BiGG FDPte, BiGG FDPtf, ModelSEED rxn31562, VMH FDPte
MetaNetX MNXR156751
